Pathway: peptidoglycan biosynthesis
Organism: Nautilia profundicola (strain ATCC BAA-1463 / DSM 18972 / AmH)

Class: Cell wall biogenesis

Member: Phospho-N-acetylmuramoyl-pentapeptide-transferase, gene mraY (NAMH_0291), UniProt B9L7V6, EC 2.7.8.13
  UDP-N-acetyl-alpha-D-muramoyl-L-alanyl-gamma-D-glutamyl-meso-2,6-diaminopimeloyl-D-alanyl-D-alanine + di-trans,octa-cis-undecaprenyl phosphate = di-trans,octa-cis-undecaprenyl diphospho-N-acetyl-alpha-D-muramoyl-L-alanyl-D-glutamyl-meso-2,6-diaminopimeloyl-D-alanyl-D-alanine + UMP [RHEA:28386]
  Cofactors: Mg(2+)
  Location: Cell inner membrane; Multi-pass membrane protein
  Function: Catalyzes the initial step of the lipid cycle reactions in the biosynthesis of the cell wall peptidoglycan: transfers peptidoglycan precursor phospho-MurNAc-pentapeptide from UDP-MurNAc-pentapeptide onto the lipid carrier undecaprenyl phosphate, yielding undecaprenyl-pyrophosphoryl-MurNAc-pentapeptide, known as lipid I.
  Evidence for the pathway: by sequence model
